Regulated operon: bpr
Organism: Bacillus subtilis 168
Source: DBTBS 4.1

Genes
Genes Synonyms Direction Genome position Function COG ID
bpr bpf + 1599283..1603584 COG4412S

Operon evidence: Terminator prediction
Reference: Tsukahara K, et al (2008)

Promoters

Binding factor Regulation Location Absolute position Binding seq.(cis-element) Experimental evidence
DegU Positive -155:-60 1599043..1599138 TTATAAAGTCTTTTTCCCTATTGCTTCCTTCGCTTAGTAACAAAACAGATAATTAGACCCATTTATTTTTGTGACATTTTTATCATTTTCATATAT Tsukahara K, et al (2008): FT RG SDM
SigA Promoter -50:+10 1599148..1599207 GAATGACATGAAACGACAATATCTGTAATTCAGATTGTCTACAGTTAATATACAGCGATG Tsukahara K, et al (2008): PE

Terminator

Terminator sequence Absolute position Position from stop codon Free energy [kcal/mol] Downstream of
TAAGTGGAAAAAAAGCTGCCGTCATTGGCAGCTTTTTTTATATCCTC
              >>>>>>      <<<<<<
1603596..1603613
12..29
-12.9
bpr
